Organism: Homo sapiens
Source: CORUM
Cell line: HepG2 cells
Purification: coimmunoprecipitation; chromatin immunoprecipitation assay
Reference: PMID 15911693

Subunits (2):
- NR1H4 (nuclear receptor subfamily 1 group H member 4): Bile acid receptor
- PRMT1 (protein arginine methyltransferase 1): Protein arginine N-methyltransferase 1

Complex: NR1H4-PRMT1 complex
FXR (NR1H4) activation with natural (CDCA) and synthetic (6-ECDCA) ligands cause formation of the NR1H4-PRMT1 complex. PRMT1 is also a coactivator of the FXR/RXR heterodimer.
Synonyms: FXR-PRMT1 complex
Functions: nucleus; histone methyltransferase activity; positive regulation of DNA-templated transcription; cellular response to bile acid
Drugs: Using qRT-PCR experiments in HepG2 cells, it was shown that obeticholic acid (6-ECDCA) increases the activity of the NR1H4-PRMT1 complex (PMID: 15911693).
